A KEGG ortholog group

## Functional classification
- KEGG Orthology (KO) > Brite Hierarchies > Protein families: signaling and cellular processes > Pattern recognition receptors
- KEGG Orthology (KO) > Brite Hierarchies > Protein families: signaling and cellular processes > CD molecules
- KEGG Orthology (KO) > Brite Hierarchies > Protein families: signaling and cellular processes > Lectins
- Pattern recognition receptors > Membrane-bound pattern recognition receptors > C-type lectin receptors
- CD molecules > Proteins
- Lectins > C-Type lectins > Asialoglycoprotein and DC receptors

Name of this ortholog: C-type lectin domain family 4 member C
KEGG ortholog K06723
Symbol: CLEC4C, CLECSF11, CLECSF7, CD303

## Genes in model organisms
- Homo sapiens (human): CLEC4C

## References
- Arce I et al. Molecular and genomic characterization of human DLEC, a novel member of the C-type lectin receptor gene family preferentially expressed on monocyte-derived dendritic cells.
- Fernandes MJ et al. Identification and characterization of the gene for a novel C-type lectin (CLECSF7) that maps near the natural killer gene complex on human chromosome 12. Genomics 69:263-70 (2000) doi:10.1006/geno.2000.6316
